Msh2 (MGI:MGI:101816)
GO-CAM causal activity model. Organism: Mus musculus.

Annotated activities:
- Msh2 has ATP hydrolysis activity [PMID 14568978]
- Msh2 has DNA binding [PMID 10545954]
- Msh2 has centromeric DNA binding; occurs in spermatocyte; occurs in testis [PMID 16260499]
- Msh2 has damaged DNA binding [PMID 7628020]
- Msh2 has guanine/thymine mispair binding [PMID 16713580]
- Msh2 has mismatched DNA binding [PMID 14744764]
- Msh2 acts causally upstream of or within somatic recombination of immunoglobulin gene segments (occurs in B cell) [PMID 14563316]
- Msh2 acts causally upstream of or within response to UV-B [PMID 15166087]
- Msh2 acts causally upstream of or within male gonad development (results in development of seminiferous tubule) [PMID 17912366]
- Msh2 acts causally upstream of or within DNA damage response [PMID 11429706]
- Msh2 acts causally upstream of or within somatic hypermutation of immunoglobulin genes [PMID 9607916]
- Msh2 acts causally upstream of or within mitotic intra-S DNA damage checkpoint signaling (occurs in keratinocyte; occurs in epidermis) [PMID 15533840]
- Msh2 acts causally upstream of or within oxidative phosphorylation (occurs in cerebral cortex) [PMID 16805809]
- Msh2 acts causally upstream of or within oxidative phosphorylation (occurs in hippocampus) [PMID 16805809]
- Msh2 acts causally upstream of or within regulation of cell cycle [PMID 12687013]
- Msh2 acts causally upstream of or within intrinsic apoptotic signaling pathway in response to DNA damage by p53 class mediator (occurs in large intestine crypt of lieberkuhn) [PMID 10097137]
- Msh2 acts causally upstream of or within response to X-ray [PMID 12687013]
- Msh2 acts causally upstream of or within not in utero embryonic development [PMID 9425892]
- Msh2 acts causally upstream of or within mismatch repair [PMID 9244348]
- Msh2 acts causally upstream of or within DNA repair [PMID 12687013]
- Msh2 acts causally upstream of or within negative regulation of neuron apoptotic process (occurs in hippocampus) [PMID 16805809]
- Msh2 acts causally upstream of or within isotype switching [PMID 12743174]
- Msh2 acts causally upstream of or within B cell mediated immunity [PMID 9927509]
- Msh2 acts causally upstream of or within DNA damage tolerance [PMID 7628020]
- Msh2 acts causally upstream of or within not somatic hypermutation of immunoglobulin genes [PMID 9607915]
- Msh2 acts causally upstream of or within somatic recombination of immunoglobulin genes involved in immune response [PMID 12743174]
- Msh2 acts causally upstream of or within negative regulation of neuron apoptotic process (occurs in cerebral cortex) [PMID 16805809]
- Msh2 acts causally upstream of or within germ cell development (occurs in testis; results in development of male germ cell) [PMID 17912366]
- Msh2 acts causally upstream of or within determination of adult lifespan [PMID 10545954]
- Msh2 acts causally upstream of or within intrinsic apoptotic signaling pathway in response to DNA damage (occurs in large intestine crypt of lieberkuhn) [PMID 14744764]
- Msh2 acts causally upstream of or within somatic hypermutation of immunoglobulin genes (occurs in B cell) [PMID 15494304]
- Msh2 acts causally upstream of or within somatic recombination of immunoglobulin gene segments (occurs in B cell; occurs in spleen) [PMID 11828012]
- Msh2 acts causally upstream of or within B cell differentiation [PMID 9697843]
- Msh2 acts causally upstream of or within negative regulation of DNA recombination [PMID 10545954]
- Msh2 acts causally upstream of or within somatic recombination of immunoglobulin gene segments [PMID 14568978]
- Msh2 acts causally upstream of or within double-strand break repair (occurs in spermatocyte) [PMID 17912366]
- Msh2 acts causally upstream of or within in utero embryonic development [PMID 9288110]
Other statements:
- Msh2 (contributes to guanine/thymine mispair binding) [PMID 16713580]
- Msh2 (located in nucleus) [PMID 7628020]
- Msh2 (part of MutSalpha complex) [PMID 16713580]